One subsystem of iEcSMS35_1347, a genome-scale metabolic model of Escherichia coli SMS-3-5: 11 reactions and 38 genes.

reaction | equation | compartment | EC | gene rule | PMID
Acetate kinase | Acetate + ATP <-> Acetyl phosphate + ADP | cytosol | 2.7.2.15, 2.7.2.1 | tdcD [EcSMS35_3411] or ackA [EcSMS35_2452] or purT [EcSMS35_1338] | -
Phosphotransacetylase | Acetyl-CoA + Phosphate <-> Acetyl phosphate + CoA | cytosol | 2.3.1.8 | pta [EcSMS35_2453] or eutD [EcSMS35_2604] | -
Acetyl-CoA synthetase | Acetate + ATP + CoA -> Acetyl-CoA + AMP + Diphosphate | cytosol | 6.2.1.1 | acsA [EcSMS35_4531] | -
Pyruvate synthase | CoA + 2 Flavodoxin semi oxidized + Pyruvate <-> Acetyl-CoA + CO2 + 2 Flavodoxin reduced + H+ | cytosol | - | (fldA [EcSMS35_0706] and ydbK [EcSMS35_1775]) or (fldB [EcSMS35_3028] and ydbK [EcSMS35_1775]) | -
Acetaldehyde dehydrogenase (acetylating) | Acetaldehyde + CoA + NAD+ <-> Acetyl-CoA + H+ + NADH | cytosol | 1.2.1.10 | mhpF [EcSMS35_0382] or adhE [EcSMS35_1901] | -
D-lactate dehydrogenase | D-Lactate + NAD+ <-> H+ + NADH + Pyruvate | cytosol | 1.1.1.28 | dld [EcSMS35_0911] or idhA [EcSMS35_1771] | -
Pyruvate formate lyase | CoA + Pyruvate -> Acetyl-CoA + Formate | cytosol | 2.3.1.54 | (pflA [EcSMS35_2219] and pflB2 [EcSMS35_2218]) or (pflA [EcSMS35_2219] and pflB1 [EcSMS35_3410]) or (EcSMS35_4398 and EcSMS35_4399) or ((pflA [EcSMS35_2219] and pflB2 [EcSMS35_2218]) and grcA [EcSMS35_2732]) | -
Formate-hydrogen lyase | Formate + H+ -> CO2 + Hydrogen | cytosol | - | (fdhF [EcSMS35_4542] and (hyfA [EcSMS35_2628] and hyfB [EcSMS35_2629] and hyfC [EcSMS35_2630] and hyfD [EcSMS35_2631] and hyfE [EcSMS35_2632] and EcSMS35_2633 and EcSMS35_2634 and EcSMS35_2635 and EcSMS35_2636 and EcSMS35_2637)) or (fdhF [EcSMS35_4542] and (hycG [EcSMS35_2844] and hycF [EcSMS35_2845] and EcSMS35_2634 and hycD [EcSMS35_2847] and hycC [EcSMS35_2848] and hycB [EcSMS35_2849])) | - Closed in the default model.
Pyruvate flavodoxin oxidoreductase | CoA + Flavodoxin (oxidized) - obsolete + H+ + Pyruvate -> Acetyl-CoA + CO2 + Flavodoxin (reduced) - obsolete | cytosol | 1.2.7.-, 1.2.7.1 | (fldA [EcSMS35_0706] and ydbK [EcSMS35_1775]) or (fldB [EcSMS35_3028] and ydbK [EcSMS35_1775]) | -
Oxaloacetate decarboxylase | H+ + Oxaloacetate -> CO2 + Pyruvate | cytosol | 4.1.1.3, 1.1.1.38, 1.1.1.40 | eda [EcSMS35_1337] | -
Alcohol dehydrogenase (ethanol) | Ethanol + NAD+ <-> Acetaldehyde + H+ + NADH | cytosol | 1.1.1.71, 1.1.1.1 | EcSMS35_1696 or adhE [EcSMS35_1901] or adhC [EcSMS35_0387] | -

Subsystem: Pyruvate Metabolism